CellML model, repository biosimulations/biosimulations-physiome: pulmonary_O2_uptake_model

This section calculates the dynamics of oxygen uptake by the lungs, and calculates also the combination of the oxygen with the hemoglobin of the blood.
Encapsulation grouping component containing all the components in the Pulmonary Oxygen Uptake Model. The inputs and outputs of the Pulmonary Oxygen Uptake Model must be passed by this component.
PO1: Calculation of total oxygen utilization by the body (O2UTIL) by adding the oxygen usage by the muscles (RMO) plus oxygen usage by non-muscle parts of the body (DOB).
PO1: Calculation of total oxygen utilization by the body (O2UTIL) by adding the oxygen usage by the muscles (RMO) plus oxygen usage by non-muscle parts of the body (DOB).
PO2: Calculation of alveolar ventilation (ALVENT). The details of this block will be discussed in relation to blocks 14 through 24.
PO2: Calculation of alveolar ventilation (ALVENT). The details of this block will be discussed in relation to blocks 14 through 24.

Component total_O2_utilization
  O2UTIL = DOB + RMO
Component alveolar_ventilation
  ALVENT = O2UTIL * VNTSTM * 0.026667 * O2VTS2 * O2VAD2
Component alveolar_PO2
  PO2ALV = PO2AMB - O2UTIL / ALVENT / 0.761
Component respiratory_O2_diffusion_into_capillaries
  RSPDFC = PL2 / (VPTISS + VPF)
  O2DFS = (PO2ALV - PO2ART) * RSPDFC
Component O2_volume_of_arterial_blood
  values: OVA = OVA_init mL per L
  DOVA = (O2DFS - O2UTIL) / (QRO * 1)
  d(OVA)/dtime = DOVA
Component arterial_PO2
  OSA = OVA / HM / 5.25
  PO2ART = {114 + (OSA - 1) * 6667 if OSA > 1; 74 + (OSA - 0.936) * 625 if OSA > 0.936 and OSA <= 1; 46 + (OSA - 0.8) * 205.882 if OSA > 0.8 and OSA <= 0.936; otherwise OSA * 57.5}
Component acute_chemoreceptor_adaptation_of_alveolar_ventilation
  O2VTST1 = (PO2ART - 67) / 30
  O2VTST = {1 if O2VTST1 > 1; 0.6 if O2VTST1 < 0.6; otherwise O2VTST1}
  O2VTS2 = 1 / O2VTST
Component progressive_chemoreceptor_adaptation_of_alveolar_ventilation
  values: O2VAD1 = O2VAD1_init
  DO2VAD = ((O2VTS2 - 1) * 3 - O2VAD1) * 0.0005
  d(O2VAD1)/dtime = DO2VAD
  O2VAD2 = O2VAD1 + 1